RHEA:59440: (-)-dehydrodiconiferyl alcohol + NADPH + H(+) = (S)-isodihydrodehydrodiconiferyl alcohol + NADP(+)

Left side:
- (-)-dehydrodiconiferyl alcohol [(−)-dehydrodiconiferyl alcohol]: CHEBI:70467; formula C20H22O6, charge 0; SMILES COc1cc([C@@H]2Oc3c(OC)cc(/C=C/CO)cc3[C@H]2CO)ccc1O
- NADPH [NADPH(4−)]: CHEBI:57783; formula C21H26N7O17P3, charge -4; SMILES NC(=O)C1=CN([C@@H]2O[C@H](COP(=O)([O-])OP(=O)([O-])OC[C@H]3O[C@@H](n4cnc5c(N)ncnc54)[C@H](OP(=O)([O-])[O-])[C@@H]3O)[C@@H](O)[C@H]2O)C=CC1
- H(+) [hydron]: CHEBI:15378; formula H, charge 1; SMILES [H+]
Right side:
- (S)-isodihydrodehydrodiconiferyl alcohol: CHEBI:143259; formula C20H24O6, charge 0; SMILES COc1cc(C[C@H](CO)c2cc(/C=C/CO)cc(OC)c2O)ccc1O
- NADP(+) [NADP(3−)]: CHEBI:58349; formula C21H25N7O17P3, charge -3; SMILES NC(=O)c1ccc[n+]([C@@H]2O[C@H](COP(=O)([O-])OP(=O)([O-])OC[C@H]3O[C@@H](n4cnc5c(N)ncnc54)[C@H](OP(=O)([O-])[O-])[C@@H]3O)[C@@H](O)[C@H]2O)c1
Reaction SMILES (left to right): COC1=CC([C@@H]2OC3=C(OC)C=C(/C=C/CO)C=C3[C@H]2CO)=CC=C1O.NC(=O)C1=CN([C@@H]2O[C@H](COP(=O)([O-])OP(=O)([O-])OC[C@H]3O[C@@H](N4C=NC5=C4N=CN=C5N)[C@H](OP(=O)([O-])[O-])[C@@H]3O)[C@@H](O)[C@H]2O)C=CC1.[H+]>>COC1=CC(/C=C/CO)=CC([C@@H](CO)CC2=CC(OC)=C(O)C=C2)=C1O.NC(=O)C1=CC=C[N+]([C@@H]2O[C@H](COP(=O)([O-])OP(=O)([O-])OC[C@H]3O[C@@H](N4C=NC5=C4N=CN=C5N)[C@H](OP(=O)([O-])[O-])[C@@H]3O)[C@@H](O)[C@H]2O)=C1
Status: approved, chemically balanced.
Cross-references: MetaCyc RXN-20203

Enzymes curated in Swiss-Prot (7 proteins, 7 organisms):
- Arabidopsis thaliana (Mouse-ear cress): PCBER1, Phenylcoumaran benzylic ether reductase 1 (Q9T030; experimental; PMID:26601823)
- Betula pendula (European white birch) (Betula verrucosa): BETV6, Phenylcoumaran benzylic ether reductase Betv6 (Q9FUW6; experimental; PMID:11606193)
- Ginkgo biloba (Ginkgo) (Maidenhair tree): IRL1, Phenylcoumaran benzylic ether reductase IRL1 (M1T9X3; experimental; PMID:23459862)
- Nicotiana tabacum (Common tobacco): TP7, Phenylcoumaran benzylic ether reductase TP7 (B6VRE8; experimental; PMID:12369619)
- Pinus taeda (Loblolly pine): PCBER, Phenylcoumaran benzylic ether reductase PT1 (Q9LL41; experimental; PMID:10066819, PMID:12369619)
- Populus trichocarpa (Western balsam poplar) (Populus balsamifera subsp. trichocarpa): PCBER, Phenylcoumaran benzylic ether reductase POP1 (B9HRL7; experimental; PMID:10066819)
- Pyrus communis (Pear) (Pyrus domestica): PYRC5, Phenylcoumaran benzylic ether reductase Pyrc5 (O81355; experimental; PMID:11606193)

Literature: PMID:10066819, PMID:12369619
